(3E,5E,7E,10R,12R,13E,17R,18S,22S)-22-ethyl-10,12,18-trihydroxy-17-methyl-1-oxacyclodocosa-3,5,7,13-tetraene-2,16-dione (cpd33988) in ModelSEED biochemistry

formula C24H36O6, charge 0, mass 420.545; SMILES CC[C@H]1CCC[C@H](O)[C@@H](C)C(=O)C/C=C/[C@H](O)C[C@H](O)C/C=C/C=C/C=C/C(=O)O1; InChIKey ILKUAQQLYUILBR-OCDAIGKOSA-N

Synonyms: 15-oxo spinosyn macrolactone

MetaCyc CPD-14627

Formed in:
- FAD + (3E,5E,7E,10R,12R,13E,16R,17R,18S,22S)-22-ethyl-10,12,16,18-tetrahydroxy-17-methyl-1-oxacyclodocosa-3,5,7,13-tetraen-2-one <=> FADH2 + (3E,5E,7E,10R,12R,13E,17R,18S,22S)-22-ethyl-10,12,18-trihydroxy-17-methyl-1-oxacyclodocosa-3,5,7,13-tetraene-2,16-dione (rxn43342)
Consumed in:
- (3E,5E,7E,10R,12R,13E,17R,18S,22S)-22-ethyl-10,12,18-trihydroxy-17-methyl-1-oxacyclodocosa-3,5,7,13-tetraene-2,16-dione => H2O + (3E,5E,7E,10R,12Z,14E,17R,18S,22S)-22-ethyl-10,18-dihydroxy-17-methyl-1-oxacyclodocosa-3,5,7,12,14-pentaene-2,16-dione (rxn45600)